Pathway figure: Patterning the DV axis in Drosophila and Tribolium
Paper: The evolution of dorsal–ventral patterning mechanisms in insects. Jeremy A. Lynch, et al. Genes Dev. 2011 Jan 15;25(2):107-118. PMC3022256, F2
Automatic matches of the figure's words to Homo sapiens gene names (unchecked): EGF, RHO, TGFA

Caption: Patterning the DV axis in Drosophila and Tribolium. (A–C) DV patterning cascade of Drosophila. (A) In the ovary, localization of grk mRNA (red) around the oocyte nucleus leads to the activation of the EGF pathway (blue) in the follicle cells, restricting pipe expression to the ventral follicle cells. (B) In the perivitelline space, ECM components modified by pipe lead to the localized activation of a protease cascade and, ultimately, to the activation of Spz, which binds and activates the Toll receptor. (C) In the embryo, Toll activation leads to phosphorylation and degradation of Cact, allowing nuclear translocation of Dorsal in a ventral-to-dorsal gradient (purple circles) where it regulates the expression of target genes. Components of the BMP (sog, dpp, and tld) and EGF (rho) signaling pathways and a regulator of Notch (N) signaling (sna) activated by different thresholds of Dorsal concentration are shown on the left side of the split embryonic cross-section. On the right side, tissue-specific target genes that integrate input from one or more of these pathways with that of Dorsal concentration are shown. (D–F) DV patterning cascade of Tribolium. (D) Like Drosophila, EGF signaling is activated in association with the position of the oocyte nucleus. However, mRNA for the ligand (tgfα) is not localized. Targets of EGF signaling have not yet been identified in the Tribolium ovary, and it is not clear how patterning information is transmitted to the embryo. (E) Preliminary evidence indicates that the protease cascade and Spz are required for Toll activation, but how or whether these events are restricted to the ventral perivitelline space is not known (indicated by ???). (F) Unlike Drosophila, there is considerable feedback regulation at the zygotic level in the Tribolium DV patterning system. As in C, the left half of the cross-section illustrates the expression of signaling pathway components just before gastrulation, while the right half shows the expression of target genes of Dorsal and/or downstream signaling pathways. For EGF signaling, the pathway has been shown to be activated laterally, but it has not been demonstrated that it has direct input into vnd or sim expression.
